Ipo13 (MGI:MGI:2385205)
Organism: Mus musculus
Type: Gene Ontology causal activity model

Annotated activities:
- Ipo13 acts causally upstream of or within protein import into nucleus [sequence orthology: PMID 15964792]